Lysyl oxidase homolog 4 (gene LOXL4, UniProt Q96JB6, HMDBP08252, locus 10q24); also called Lysyl oxidase-like protein 4, Lysyl oxidase-related protein C

Organism: Homo sapiens
EC: 1.4.3.13
Location: Secreted; extracellular space (Potential)
General function: Involved in copper ion binding
Specific function: May modulate the formation of a collagenous extracellular matrix
Domains: Lysyl_oxidase (PF01186), SRCR; (PF00530)

Associated metabolites:
Copper

Gene Ontology:
Component: cell part; membrane
Function: cation binding; copper ion binding; oxidoreductase activity, acting on the ch-nh2 group of donors, oxygen as acceptor; oxidoreductase activity, acting on the ch-nh2 group of donors; scavenger receptor activity; transmembrane receptor activity; receptor activity; oxidoreductase activity; signal transducer activity; molecular transducer activity; ion binding; transition metal ion binding; metal ion binding; catalytic activity; binding
Process: metabolic process; oxidation reduction

References:
PMID 14702039, PMID 15489334, PMID 17081983, PMID 15164054, PMID 11292829, PMID 11691589, PMID 11691588